# ST14
Organism: Homo sapiens
Identifier: Q9Y5Y6
Protein name: Suppressor of tumorigenicity 14 protein

Regulation collected from pathway and interaction resources:
HGF (Hepatocyte growth factor) acts on ST14 [CellTalkDB, Cellinker, EMBRACE, Fantom5, HPRD, Ramilowski2015, connectomeDB2020, iTALK; PMID 10962009, 12372819, 11]
SPINT1 (Kunitz-type protease inhibitor 1) acts on ST14 [CellTalkDB, Cellinker, EMBRACE, Fantom5, HINT, HPRD, Ramilowski2015, SPIKE, STRING, iTALK; PMID 10373425, 23443661, 16713569]
PLAU (Urokinase-type plasminogen activator) acts on ST14 [CellTalkDB, Cellinker, EMBRACE, Fantom5, HPRD, Ramilowski2015, connectomeDB2020, iTALK; PMID 10962009]
Signalling regulators without a cited paper, each activates ST14: VHLL [Wang]
ZEB1 (Zinc finger E-box-binding homeobox 1) represses transcription of ST14 [ExTRI, NTNU.Curated; PMID 24216980]
hsa-miR-27b targets the mRNA of ST14 [miRTarBase, miRecords; PMID 19546220]

Intercellular roles and location: adhesion, cell adhesion, cell surface, cell surface enzyme, cell surface peptidase, ecm regulator, extracellular, intracellular, plasma membrane, transmembrane, transmembrane predicted